Pathway: protoporphyrin-IX biosynthesis
Organism: Proteus mirabilis (strain HI4320)

Class: Porphyrin-containing compound metabolism

Sub-pathway: 5-aminolevulinate from L-glutamyl-tRNA(Glu)
Step 1 of 2: Glutamyl-tRNA reductase, gene hemA (PMI1086), UniProt B4EVR6, EC 1.2.1.70
  (S)-4-amino-5-oxopentanoate + tRNA(Glu) + NADP(+) = L-glutamyl-tRNA(Glu) + NADPH + H(+) [RHEA:12344]
  Evidence for the pathway: by sequence model
Step 2 of 2: Glutamate-1-semialdehyde 2,1-aminomutase, gene hemL (PMI0205), UniProt B4EUE1, EC 5.4.3.8
  (S)-4-amino-5-oxopentanoate = 5-aminolevulinate [RHEA:14265]
  Cofactors: pyridoxal 5'-phosphate
  Location: Cytoplasm
  Evidence for the pathway: by sequence model

Sub-pathway: coproporphyrinogen-III from 5-aminolevulinate
Step 2 of 4: Porphobilinogen deaminase, gene hemC (PMI3332), UniProt B4F1X3, EC 2.5.1.61
  4 porphobilinogen + H2O = hydroxymethylbilane + 4 NH4(+) [RHEA:13185]
  Cofactors: dipyrromethane
  Function: Tetrapolymerization of the monopyrrole PBG into the hydroxymethylbilane pre-uroporphyrinogen in several discrete steps.
  Evidence for the pathway: by sequence model
Step 4 of 4: Uroporphyrinogen decarboxylase, gene hemE (PMI2774), UniProt B4EYT8, EC 4.1.1.37
  uroporphyrinogen III + 4 H(+) = coproporphyrinogen III + 4 CO2 [RHEA:19865]
  Location: Cytoplasm
  Evidence for the pathway: by sequence model

Sub-pathway: protoporphyrinogen-IX from coproporphyrinogen-III (O2 route)
Step 1 of 1: Oxygen-dependent coproporphyrinogen-III oxidase, gene hemF (PMI1839), UniProt B4EZS7, EC 1.3.3.3
  coproporphyrinogen III + O2 + 2 H(+) = protoporphyrinogen IX + 2 CO2 + 2 H2O [RHEA:18257]
  Cofactors: a divalent metal cation
  Location: Cytoplasm
  Function: Involved in the heme biosynthesis. Catalyzes the aerobic oxidative decarboxylation of propionate groups of rings A and B of coproporphyrinogen-III to yield the vinyl groups in protoporphyrinogen-IX.
  Evidence for the pathway: by sequence model
